# Vecuronium bromide (JAN/USP/INN)
KEGG drug D00767
Also called: Norcuron (TN)

Properties:
  Formula: C34H57N2O4. Br
  Exact mass: 636.3502
  Mol weight: 637.73

Efficacy:
  Skeletal muscle relaxant, Neuromuscular blocking agent, Muscarinic acetylcholine receptor antagonist

Pathways of the targets:
  Neuroactive ligand-receptor interaction (hsa04080)

Class:
  Musculo-skeletal system agent
  DG02029  Muscle relaxant
  DG01696  Peripherally-acting muscle relaxant
  DG03117  Nondepolarizing neuromuscular blocking agent
  DG01742  Quaternary ammonium compound type muscle relaxant

Products:
  VECURONIUM BROMIDE (Eugia US LLC), VECURONIUM BROMIDE (Eugia US LLC), VECURONIUM BROMIDE (Gland Pharma Limited), VECURONIUM BROMIDE (HF Acquisition Co LLC), VECURONIUM BROMIDE (HF Acquisition Co LLC), VECURONIUM BROMIDE (Hikma Pharmaceuticals USA), VECURONIUM BROMIDE (Meitheal Pharmaceuticals), VECURONIUM BROMIDE (Mullan Pharmaceutical), VECURONIUM BROMIDE (Mylan Institutional LLC), VECURONIUM BROMIDE (Phlow Corp.), VECURONIUM BROMIDE (Sagent Pharmaceuticals), VECURONIUM BROMIDE (Sun Pharmaceutical Industries)

Classification:
  Anatomical Therapeutic Chemical (ATC) classification > M MUSCULO-SKELETAL SYSTEM > M03 MUSCLE RELAXANTS > M03A MUSCLE RELAXANTS, PERIPHERALLY ACTING AGENTS > M03AC Other quaternary ammonium compounds > M03AC03 Vecuronium
  Drug groups > Musculo-skeletal system agent > DG02029  Muscle relaxant > DG01696  Peripherally-acting muscle relaxant > DG03117  Nondepolarizing neuromuscular blocking agent > DG00770  Vecuronium
  Drug groups > Musculo-skeletal system agent > DG01742  Quaternary ammonium compound type muscle relaxant > DG00770  Vecuronium
  Target-based classification of drugs > Ion channels > Ligand-gated ion channels > Acetylcholine (nicotinic) > CHRN (neuronal type)

Comment:
  Quaternary ammonium compound
  ATC code: M03AC03
  Chemical structure group: DG00770
  Product (DG00770): D00767<US>

Cross-references:
  CAS: 50700-72-6
  PubChem: 7847832
  ChEBI: 9940
  LigandBox: D00767
  J-GLOBAL: J356.147J
